CHOP-CEBPB (CHOP(DDIT3)-CEBPB)
Signalling relations curated in SPIKE. Organism: Homo sapiens.
Heterodimer of CCAAT/ENHANCER BINDING PROTEIN HOMOLOGOUS PROTEIN and 

Complex with members: DDIT3, CEBPB